Organism: Desulfovibrio desulfuricans subsp. desulfuricans str. ATCC 27774
Source: RegPrecise 3
Regulator type: Transcription factor
Size: 1 genes in 1 operons
Method: comparative genomics reconstruction; positions are relative to the first gene's start codon

Regulated operons:
- pdxO. Site: CTGTCC-(14)-CTGTTT-(14)-GGTCAA at -68 (score 9.3). Genes: pdxO (Ddes_1163): Pyridoxamine 5'-phosphate oxidase-related, FMN-binding.

Regulon: PdxQ regulon
Biological process: Pyridoxine/pyridoxal homeostasis
Effector: Pyridoxal-5-phosphate
Regulator family: GntR/MocR
Regulator locus tag: Ddes_1162
Regulog: PdxQ - Desulfovibrionales
